SynGO synapse annotation of Nptxr
GO-CAM causal activity model. Organism: Mus musculus.
Rationale: Fig 2, Fig 5 NPR directly binds to the GluA1-N terminal extracellular domain Fig 1 NPR stimulates assembly of both excitatory and inhibitory postsynaptic sites in a co-culture system via GluA1 binding Fig 4, Fig 11 NPR regulates surface GluA1 levels, and its loss impairs excitatory synaptic transmission without affecting the numbers of synapses formed between neurons.. Experimental description: Mouse hippocampal neurons were analyzed. Fig.1+2A: human cells + human NPR (flag tagged) Fig.2B-D+4: human cells + mouse NPR-ECD protein Fig.11: mouse neurons + KD of mouse NPR The primary term relates to the formation of the postsynaptic specialization. This is evidenced mainly in Fig.2, 4 and 11. This uses the mouse NPR protein. Annotation is made againse mouse.

Annotated activities:
1. activity of Nptxr [cell-based assay, confocal microscopy, direct assay, immunodetection assay, over expression analysis, patch-clamp recording: PMID 27986928]
   part of: regulation of postsynaptic specialization assembly (occurs in glutamatergic synapse (part of hippocampal formation)) [PMID 27986928]

Gene products: Nptxr